ONO-5334
Homo sapiens, Comparative Toxicogenomics Database, MeSH C560865

Effects on cell and tissue processes:
- ONO-5334 results in decreased viral life cycle, in Induced Pluripotent Stem Cells, Alveolar Epithelial Cells (PMID 32707573)
